Schematic model
Role of reactive oxygen species in regulating 27-hydroxycholesterol-induced apoptosis of hematopoietic progenitor cells and myeloid cell lines. Soo-Yeon Woo, et al. Cell Death Dis. 2022 Oct;13(10):916. PMC9622808, F6

27HC is the most effective oxysterol in the circulatory system and hematological malignancies. 27HC increases the ROS response and induces apoptosis through the ER stress response pathway. Pharmacological inhibition of CYP7B1 (expected to have an elevation of 27HC) would potentially have fewer long-term hematological side effects, particularly when used in combination with chemotherapy or radiation for the treatment of leukemia patients.

Text mining of the figure suggests these Homo sapiens genes: CYP27A1, CYP7B1, AN
